A human signalling or metabolic network element (an asterisk marks a variant)

Definition:
IE1-72 -> RB1 // E2F

Steps:
(1) IE1-72 (UL123) acts upstream of RB1.
(2) RB1 has lost its interaction with E2F (E2F1, E2F2, E2F3).

Perturbants:
K22774 (IE1-72)  UL123; HCMV immediate-early protein 1

Genes:
RB1; RB transcriptional corepressor 1 (GeneID 5925)
E2F1; E2F transcription factor 1 (GeneID 1869)
E2F2; E2F transcription factor 2 (GeneID 1870)
E2F3; E2F transcription factor 3 (GeneID 1871)

This network is HCMV IE1-72 to cell cycle G1/S.
KEGG network element N00423, Homo sapiens
Type: Pathogen

Network maps:
Human cytomegalovirus (HCMV) (nt06167)

Pathways:
Human cytomegalovirus infection (hsa05163)

Diseases:
Cytomegalovirus infection (H00368)

References:
Cinatl J Jr et al. Oncomodulatory signals by regulatory proteins encoded by human cytomegalovirus: a novel role for viral infection in tumor progression. FEMS Microbiol Rev 28:59-77 (2004) doi:10.1016/j.femsre.2003.07.005
Castillo JP and Kowalik TF. Human cytomegalovirus immediate early proteins and cell growth control. Gene 290:19-34 (2002) doi:10.1016/S0378-1119(02)00566-8
Michaelis M et al. The story of human cytomegalovirus and cancer: increasing evidence and open questions. Neoplasia 11:1-9 (2009) doi:10.1593/neo.81178
